Mapping photoautotrophic metabolism with isotopically nonstationary 13C flux analysis
Mapping photoautotrophic metabolism with isotopically nonstationary 13C flux analysis. Jamey D. Young, et al. Metab Eng. ;13(6):656-665. PMC3210925, F5a

(A) Schematic diagram of the complete 2PG metabolism of Synechocystis showing the fate of the first two carbon atoms of ribulose-1,5-bisphosphate. The three photorespiratory pathways diverge at glyoxylate into the plant-like C2 cycle (via glycine and serine), the bacterial-like glycerate pathway (via tartronic semialdehyde), and the decarboxylation branch (via oxalate). The first two pathways re-converge at glycerate. (B) 13C enrichments of photorespiratory pathway intermediates after 4.2 minutes of 13CO2 labeling. Average enrichments were calculated as described in the caption to . The compositions of selected 3-phosphoglycerate (3PGA), phosphoenolpyruvate (PEP), and glycerate (GA) fragment ions are listed in . The carbon atoms of serine (SER) and glycine (GLY) contained in the selected fragment ions were taken from : SER218 (C1-C2), SER204 (C2-C3), GLY276 (C1-C2), GLY174 (C2).

Automatic matches of the figure's words to Homo sapiens gene names (unchecked): HPR, HAO1, SHMT1, PGP, ADH5, GGT1, AGT, PRDX2, PAEP
